Candidate Homo sapiens genes, from OCR of the figure and alias matching: KEAP1, PTEN, GSK3B, GCLC, NQO1, TXNRD1

Caption: Molecular mechanisms of NRF2 activation: NRF2 degradation is accelerated through ubiquitination of NRF2 by the KEAP1-CUL3 complex and βTrCP-CUL1 complex. Under unstressed conditions, the KEAP1 homodimer binds NRF2 at two sites within the Neh2 domain, i.e., the DLG and ETGE motifs, and NRF2 is ubiquitinated efficiently. Because NRF2 is rapidly degraded by the proteasome system, the NRF2 protein is maintained at a very low level in unstressed conditions. Upon exposure to oxidative or electrophilic stresses, specific reactive cysteine residues within KEAP1 are modified. This modification attenuates the ubiquitin ligase activity of KEAP1. Thus, NRF2 is stabilized, translocates into the nucleus, and activates a set of cytoprotective genes. On the other hand, the βTrCP-CUL1 complex also ubiquitinates NRF2. To be recognized by βTrCP, NRF2 is phosphorylated by GSK3β at two specific serine residues in the Neh6 domain. Phosphorylated NRF2 is ubiquitinated by the βTrCP-CUL1 ubiquitin E3 ligase complex and degraded through the proteasome system. A cascade of signal transduction has been clarified in which GSK3β is inhibited/phosphorylated by the activated PI3K-AKT pathway, which is under the negative regulation of PTEN. CsMBE, CNC-sMAF binding element.
Paper: The KEAP1-NRF2 System and Esophageal Cancer. Wataru Hirose, et al. Cancers (Basel). 2022 Oct;14(19):4702. PMC9564177, F1
Pathway figure: KEAP1-NRF2 System and Esophageal Cancer
